# CAY10441
Type: synthetic organic

Targets:
- IP receptor [PTGIR] (antagonist, selective; pA2 8.2-9.0; human; PMID 16331286, 21549696)
- IP receptor [PTGIR] (antagonist, selective; pKi 8.7; human; PMID 16331286)